Reaction: diphosphate + cubebol = (2E,6E)-farnesyl diphosphate + H2O
Mass and charge balanced.

The same reaction in each source database:
- KEGG: trans,trans-Farnesyl diphosphate + H2O <=> Cubebol + Diphosphate
- MetaCyc: (2E,6E)-farnesyl diphosphate + H2O => cubebol + diphosphate
- Rhea: (2E,6E)-farnesyl diphosphate + H2O = cubebol + diphosphate
- ModelSEED: H2O + Farnesyldiphosphate = PPi + H+ + Cubebol

Names: (2E,6E)-farnesyl-diphosphate diphosphate-lyase (cyclizing, cubebol-forming); Cop4; R09891; cubebol hydrolase (cyclizing, cubebol-forming); cubebol synthase
EC numbers: 4.2.3.91 (cubebol synthase)
Source identifiers: KEGG R09891, MetaCyc RXN-12829, Rhea 31823, ModelSEED rxn16729
MetaNetX MNXR196290
